OptFlux repository model iJK849: Glycine, One carbon pool by folate
Organism: an organism that the file does not name
1 reaction.

1. MTHFS
   thf + ser <-> mthf + gly + H2O  (cytosol)